Organism: Homo sapiens

Steps (the source gives no order; links and order are inferred where one step's product is used by another):

(1) Complex assembly
IL3RA [integral to membrane] + IL3 [extracellular region] => IL3/IL3RA [integral to membrane]
Where:
  IL3/IL3RA = complex of IL3, IL3RA
PMID: 9278420, 8649415, 1833064
Followed by: step 2

(2) Complex assembly
CSF2RB (dimer) + 2 IL3/IL3RA => IL3/IL3RA/CSF2RB (hexamer)
Compartment: integral to membrane
Where:
  CSF2RB (dimer) = complex of 2 CSF2RB
  IL3/IL3RA/CSF2RB (hexamer) = complex of 2 IL3, 2 CSF2RB, 2 IL3RA
PMID: 9278420, 7957082, 11207369, 10753826, 8824238, 10477686, 10477723, 8649415, 1833064, 10736232, 16754968
Followed by: step 3

(3) Complex assembly
2 IL3/IL3RA/CSF2RB (hexamer) => IL3/IL3RA/CSF2RB (dodecamer)
Compartment: integral to membrane
Where:
  IL3/IL3RA/CSF2RB (dodecamer) = complex of 4 IL3, 4 CSF2RB, 4 IL3RA
PMID: 7527392, 10477686, 8007942, 18692472, 8378315
Followed by: step 27, step 4

(4) Complex assembly
IL3/IL3RA/CSF2RB (dodecamer) [integral to membrane] + 2 Jak2 => IL3/IL3RA/CSF2RB (dodecamer)/JAK2/JAK2 {active, form 3} [integral to membrane]
Where:
  IL3/IL3RA/CSF2RB (dodecamer)/JAK2/JAK2 {active, form 3} = complex of 4 IL3, 4 CSF2RB, 4 IL3RA, 2 Jak2 {O4'-phospho-L-tyrosine at 1007}
PMID: 8007942
Followed by: step 23, step 5, step 11

(5)
IL3/IL3RA/CSF2RB (dodecamer)/JAK2/JAK2 {active, form 3} => IL3/IL3RA/CSF2RB (dodecamer)/JAK2/JAK2 {active, form 2}
Compartment: integral to membrane
Where:
  IL3/IL3RA/CSF2RB (dodecamer)/JAK2/JAK2 {active, form 2} = complex of 4 IL3, 4 IL3RA, 2 Jak2 {O4'-phospho-L-tyrosine at 1007}, 4 CSF2RB {O4'-phospho-L-tyrosine at 593}
PMID: 10704825
Followed by: step 6

(6) Complex assembly
IL3/IL3RA/CSF2RB (dodecamer)/JAK2/JAK2 {active, form 2} [integral to membrane] + SHC (SHC1) => IL3/IL3RA/CSF2RB (dodecamer)/JAK2/JAK2/SHC {active} [integral to membrane]
Where:
  IL3/IL3RA/CSF2RB (dodecamer)/JAK2/JAK2/SHC {active} = complex of SHC (SHC1) {O4'-phospho-L-tyrosine at 349, O4'-phospho-L-tyrosine at 350, O4'-phospho-L-tyrosine at 427}, 4 IL3, 4 IL3RA, 2 Jak2 {O4'-phospho-L-tyrosine at 1007}, 4 CSF2RB {O4'-phospho-L-tyrosine at 593}
PMID: 10704825
Followed by: step 10, step 7

(7) Complex assembly
IL3/IL3RA/CSF2RB (dodecamer)/JAK2/JAK2/SHC {active} [integral to membrane] + GRB2/GAB2 [plasma membrane] => IL3/IL3RA/CSF2RB (dodecamer)/JAK2/JAK2/SHC/GRB2/GAB2 {active} [integral to membrane]
Where:
  GRB2/GAB2 = complex of GAB2, Grb2
  IL3/IL3RA/CSF2RB (dodecamer)/JAK2/JAK2/SHC/GRB2/GAB2 {active} = complex of SHC (SHC1) {O4'-phospho-L-tyrosine at 349, O4'-phospho-L-tyrosine at 350, O4'-phospho-L-tyrosine at 427}, 4 IL3, GAB2 {O4'-phospho-L-tyrosine}, 4 IL3RA, 2 Jak2 {O4'-phospho-L-tyrosine at 1007}, 4 CSF2RB {O4'-phospho-L-tyrosine at 593}, Grb2
PMID: 10704825, 10982827, 9885561, 16275030
Followed by: step 8

(8) Complex assembly
PI3K {form 2} [cytoplasm] + IL3/IL3RA/CSF2RB (dodecamer)/JAK2/JAK2/SHC/GRB2/GAB2 {active} [integral to membrane] => IL3/IL3RA/CSF2RB (dodecamer)/JAK2/JAK2/SHC/GRB2/GAB2/PI3K {active} [integral to membrane]
Where:
  PI3K {form 2} = complex of P110-alpha (PIK3CA), PIK3R1
  IL3/IL3RA/CSF2RB (dodecamer)/JAK2/JAK2/SHC/GRB2/GAB2/PI3K {active} = complex of SHC (SHC1) {O4'-phospho-L-tyrosine at 349, O4'-phospho-L-tyrosine at 350, O4'-phospho-L-tyrosine at 427}, PIK3R1, 4 IL3, GAB2 {O4'-phospho-L-tyrosine}, P110-alpha (PIK3CA), 4 IL3RA, 2 Jak2 {O4'-phospho-L-tyrosine at 1007}, 4 CSF2RB {O4'-phospho-L-tyrosine at 593}, Grb2
PMID: 10982827, 9885561
Followed by: step 9

(9) Complex assembly
Inputs: IL3/IL3RA/CSF2RB (dodecamer)/JAK2/JAK2/SHC/GRB2/GAB2/PI3K {active}
Compartment: integral to membrane
PMID: 10982827, 9885561

(10) Complex assembly
IL3/IL3RA/CSF2RB (dodecamer)/JAK2/JAK2/SHC {active} [integral to membrane] + SHIP => IL3/IL3RA/CSF2RB (dodecamer)/JAK2/JAK2/SHC/SHIP {active} [integral to membrane]
Where:
  IL3/IL3RA/CSF2RB (dodecamer)/JAK2/JAK2/SHC/SHIP {active} = complex of SHC (SHC1) {O4'-phospho-L-tyrosine at 349, O4'-phospho-L-tyrosine at 350, O4'-phospho-L-tyrosine at 427}, SHIP {O4'-phospho-L-tyrosine}, 4 IL3, 4 IL3RA, 2 Jak2 {O4'-phospho-L-tyrosine at 1007}, 4 CSF2RB {O4'-phospho-L-tyrosine at 593}
PMID: 10704825, 8654924, 8643691

(11)
STAT5 => STAT5-active (STAT5A) {active} [cytoplasm]
Catalyst: IL3/IL3RA/CSF2RB (dodecamer)/JAK2/JAK2 {active, form 3} [integral to membrane]
Where:
  STAT5 = any of STAT5A, STAT5B
  STAT5-active (STAT5A) {active} = any of STAT5A {active, O4'-phospho-L-tyrosine at 694}, STAT5B {active, O4'-phospho-L-tyrosine at 699}
PMID: 8977232, 7537213
Followed by: step 12

(12) Complex assembly
2 STAT5-active (STAT5A) {active} => STAT5 (dimer)-active {active}
Compartment: cytoplasm
Where:
  STAT5 (dimer)-active {active} = any of STAT5B (dimer) {active, form 1}, STAT5A/B (dimer) {active}, STAT5A (dimer) {active, form 1}
  STAT5B (dimer) {active, form 1} = complex of 2 STAT5B {O4'-phospho-L-tyrosine at 699}
  STAT5A (dimer) {active, form 1} = complex of 2 STAT5A {O4'-phospho-L-tyrosine at 694}
PMID: 7537213
Followed by: step 13

(13) Transport
STAT5 (dimer)-active {active} [cytoplasm] => STAT5 (dimer)-active {active} [nucleus]
PMID: 8824238, 7537213, 7720707, 7539031
Followed by: step 16, step 17, step 18, step 19, step 20, step 21, step 14, step 22

(14) Complex assembly
HDAC1 + STAT5 (dimer)-active {active} [nucleus] => STAT5 (dimer)-active/HDAC1 {active} [nucleus]
Where:
  STAT5 (dimer)-active/HDAC1 {active} = complex of HDAC1, STAT5 (dimer)-active {active}
PMID: 12574125
Followed by: step 15

(15) Gene expression
Product: ID1
Positive regulators: STAT5 (dimer)-active/HDAC1 {active} [nucleus] | CEBPB (dimer)
Where:
  CEBPB (dimer) = complex of 2 CEBPB
PMID: 12574125, 8665850

(16) Gene expression
Product: PIM1
Positive regulators: STAT5 (dimer)-active {active} [nucleus]
PMID: 11867689, 8665850

(17) Gene expression
Product: YWHAG
Positive regulators: STAT5 (dimer)-active {active} [nucleus]
PMID: 15498775

(18) Gene expression
Product: SRP9
Positive regulators: STAT5 (dimer)-active {active} [nucleus]
PMID: 15498775

(19) Gene expression
Product: OSM
Positive regulators: STAT5 (dimer)-active {active} [nucleus]
PMID: 8605875, 8665850

(20) Gene expression
Product: CISH
Positive regulators: STAT5 (dimer)-active {active} [nucleus]
PMID: 14627821, 8665850

(21) Gene expression
Product: KSR (CNKSR1)
Positive regulators: STAT5 (dimer)-active {active} [nucleus]
PMID: 15498775

(22) Gene expression
Product: BCL-X (BCL2L1)
Positive regulators: STAT5 (dimer)-active {active} [nucleus]
PMID: 15498775

(23)
IL3/IL3RA/CSF2RB (dodecamer)/JAK2/JAK2 {active, form 3} => IL3/IL3RA/CSF2RB (dodecamer)/JAK2/JAK2 {active, form 1}
Compartment: integral to membrane
Where:
  IL3/IL3RA/CSF2RB (dodecamer)/JAK2/JAK2 {active, form 1} = complex of 4 CSF2RB {O4'-phospho-L-tyrosine at 628}, 4 IL3, 4 IL3RA, 2 Jak2 {O4'-phospho-L-tyrosine at 1007}
PMID: 9162089
Followed by: step 24

(24) Complex assembly
SHP2 (PTPN11) + IL3/IL3RA/CSF2RB (dodecamer)/JAK2/JAK2 {active, form 1} [integral to membrane] => IL3/IL3RA/CSF2RB (dodecamer)/JAK2/JAK2/SHP2 {active} [integral to membrane]
Where:
  IL3/IL3RA/CSF2RB (dodecamer)/JAK2/JAK2/SHP2 {active} = complex of 4 CSF2RB {O4'-phospho-L-tyrosine at 628}, SHP2 (PTPN11) {O4'-phospho-L-tyrosine}, 4 IL3, 4 IL3RA, 2 Jak2 {O4'-phospho-L-tyrosine at 1007}
PMID: 7522233, 9162089
Followed by: step 25

(25) Complex assembly
IL3/IL3RA/CSF2RB (dodecamer)/JAK2/JAK2/SHP2 {active} [integral to membrane] + GRB2/GAB2 [plasma membrane] => IL3/IL3RA/CSF2RB (dodecamer)/JAK2/JAK2/SHP2/GRB2/GAB2 {active} [integral to membrane]
Where:
  IL3/IL3RA/CSF2RB (dodecamer)/JAK2/JAK2/SHP2/GRB2/GAB2 {active} = complex of 4 CSF2RB {O4'-phospho-L-tyrosine at 628}, SHP2 (PTPN11) {O4'-phospho-L-tyrosine}, 4 IL3, 4 IL3RA, 2 Jak2 {O4'-phospho-L-tyrosine at 1007}, GAB2, Grb2
PMID: 7522233, 9885561, 9361008, 9195950, 16275030

(26)
PKA Family => PKA Family-active (PRKACA) {active}
Catalyst: IL3 [extracellular region]
Where:
  PKA Family = any of PRKACG, PRKACB, PKA C-alpha (PRKACA)
  PKA Family-active (PRKACA) {active} = any of PRKACG {active}, PRKACB {active}, PKA C-alpha (PRKACA) {active}
PMID: 10949031
Followed by: step 27

(27)
IL3/IL3RA/CSF2RB (dodecamer) => IL3/IL3RA/CSF2RB (dodecamer) {active}
Compartment: integral to membrane
Catalyst: PKA Family-active (PRKACA) {active}
Where:
  IL3/IL3RA/CSF2RB (dodecamer) {active} = complex of 4 IL3, 4 IL3RA, 4 CSF2RB {O-phospho-L-serine at 601}
PMID: 10949031
Followed by: step 28

(28) Complex assembly
YWHAZ + IL3/IL3RA/CSF2RB (dodecamer) {active} [integral to membrane] => IL3/IL3RA/CSF2RB (dodecamer)/YWHAZ {active} [integral to membrane]
Where:
  IL3/IL3RA/CSF2RB (dodecamer)/YWHAZ {active} = complex of YWHAZ {O4'-phospho-L-tyrosine at 179}, 4 IL3, 4 IL3RA, 4 CSF2RB {O-phospho-L-serine at 601}
PMID: 19218246, 10949031
Followed by: step 29

(29) Complex assembly
IL3/IL3RA/CSF2RB (dodecamer)/YWHAZ {active} [integral to membrane] + SHC (SHC1) => IL3/IL3RA/CSF2RB (dodecamer)/YWHAZ/SHC {active} [integral to membrane]
Where:
  IL3/IL3RA/CSF2RB (dodecamer)/YWHAZ/SHC {active} = complex of YWHAZ {O4'-phospho-L-tyrosine at 179}, 4 IL3, SHC (SHC1) {O4'-phospho-L-tyrosine at 349, O4'-phospho-L-tyrosine at 350}, 4 IL3RA, 4 CSF2RB {O-phospho-L-serine at 601}
PMID: 8947042, 19218246
Followed by: step 30

(30) Transport with reaction
PI3K {form 2} [cytoplasm] => PI3K {active, form 1} [plasma membrane]
Catalyst: IL3/IL3RA/CSF2RB (dodecamer)/YWHAZ/SHC {active} [integral to membrane]
Where:
  PI3K {active, form 1} = complex of P110-alpha (PIK3CA), PIK3R1
PMID: 19218246, 8223433, 7508938
Followed by: negative regulation of apoptosis

Participating genes (27): BCL2L1, CEBPB, CISH, CNKSR1, CSF2RB, GAB2, GRB2, HDAC1, ID1, IL3, IL3RA, JAK2, O00145, OSM, PIK3CA, PIK3R1, PIM1, PRKACA, PRKACB, PRKACG, PTPN11, SHC1, SRP9, STAT5A, STAT5B, YWHAG, YWHAZ

These steps make up the pathway: IL3-mediated signaling events
NCI-Nature Pathway Interaction Database il3_pathway

Outcomes:
- negative regulation of apoptosis: positive regulators: PI3K {active, form 1}